CLEC4E: pathway-derived functional interactions
Reactome functional interaction network. Organism: Homo sapiens.

CLEC4E is acted on by [catalysis] FYN, LYN.
CLEC4E is functionally linked, without direction, to [same complex, shared input] PLCG2, SYK.
CLEC4E is functionally linked, without direction, to [same complex] FCER1G.